4'-O-methylxanthohumol (cpd24718) in ModelSEED biochemistry

formula C22H24O5, charge 0, mass 368.0; SMILES COc1cc(OC)c(C(=O)/C=C/c2ccc(O)cc2)c(O)c1CC=C(C)C; InChIKey UVBDKJHYMQEAQV-XYOKQWHBSA-N

Synonyms: 2',4-dihydroxy-4',6'-dimethoxy-3'-prenylchalcone; 2-[(2E)-3-(4-hydroxyphenyl)prop-2-enoyl]-3,5-dimethoxy-6-(3-methylbut-2-en-1-yl)phenolate; 4'-methylxanthohumol(1-)

MetaCyc CPD-7122; ChEBI 134309

Formed in:
- S-Adenosyl-L-methionine + Xanthohumol <=> S-Adenosyl-homocysteine + H+ + 4'-O-methylxanthohumol (rxn41969)
- S-Adenosyl-L-methionine + xanthogalenol <=> S-Adenosyl-homocysteine + H+ + 4'-O-methylxanthohumol (rxn53195)